5(S)-HPETE (cpd03176) in ModelSEED biochemistry

formula C20H31O4, charge -1, mass 335.0; SMILES CCCCC/C=C\C/C=C\C/C=C\C=C\[C@H](CCCC(=O)[O-])OO; InChIKey JNUUNUQHXIOFDA-JGKLHWIESA-M

Synonyms: (5S)-hydroperoxy-(6E,8Z,11Z,14Z)-eicosatetraenoate; (5S,6E,8Z,11Z,14Z)-5-Hydroperoxyicosa-6,8,11,14-tetraenoate; (5S,6E,8Z,11Z,14Z)-5-hydroperoxyicosa-6,8,11,14-tetraenoate; (6E,8Z,11Z,14Z)-(5S)-5-Hydroperoxyeicosa-6,8,11,14-tetraenoate; (6E,8Z,11Z,14Z)-(5S)-5-Hydroperoxyeicosa-6,8,11,14-tetraenoic acid; 5(S)-HPETE anion; 5(S)-Hydroperoxy-6-trans-8,11,14-cis-eicosatetraenoic acid

KEGG C05356; ChEBI 57450; BiGG 5HPET

Formed in:
- O2 + Arachidonate => 5(S)-HPETE (rxn01166, EC 1.13.11.34)
Consumed in:
- 5(S)-HPETE => H2O + LTA4 (rxn02193, EC 1.13.11.34)
- 2 GSH + 5(S)-HPETE => H2O + Oxidized glutathione + 5-HETE (rxn04840, EC 1.11.1.9)
- 5(S)-HPETE <=> 7R-hydroxy-5S,6S-epoxy-(8Z,11Z,14Z)-eicosatrienoate (rxn51352)
- 5(S)-HPETE => H2O + 5-OxoETE (rxn52661)
- O2 + 5(S)-HPETE => (5S,15S)-dihydroperoxy-(6E,8Z,11Z,13E)-eicosatetraenoate (rxn53540)